Causal activity model. Organism: Homo sapiens.

1. receptor ligand activity, enabled by PLAU [PMID 30241478]
   input: ANTXR1 [PMID 30241478]
   occurs in: extracellular region [PMID 24434139]
   part of: positive regulation of epidermal growth factor receptor signaling pathway [PMID 30241478]
   directly positively regulates (+) step 2 (ANTXR1 signaling receptor activity) [PMID 30241478]

2. signaling receptor activity, enabled by ANTXR1 [PMID 30241478]
   occurs in: plasma membrane [PMID 30241478]
   part of: positive regulation of epidermal growth factor receptor signaling pathway [PMID 30241478]
   indirectly positively regulates (+) step 3 (EGFR epidermal growth factor receptor activity) [PMID 30241478]

3. epidermal growth factor receptor activity, enabled by EGFR [PMID 12828935]
   input: GRB2 [PMID 39282643]
   occurs in: plasma membrane [PMID 20462955]
   part of: epidermal growth factor receptor signaling pathway [PMID 12435727]
   directly positively regulates (+) step 4 (GRB2 protein-macromolecule adaptor activity) [PMID 12828935]

4. protein-macromolecule adaptor activity, enabled by GRB2 [PMID 25870599]
   input: SOS1 [PMID 8663461]; EGFR [PMID 8253073]
   occurs in: cytoplasm [PMID 21179510]
   part of: epidermal growth factor receptor signaling pathway [PMID 8253073]
   directly positively regulates (+) step 5 (SOS1 guanyl-nucleotide exchange factor activity) [PMID 25870599]

5. guanyl-nucleotide exchange factor activity, enabled by SOS1 [PMID 1371879]
   occurs in: cytoplasm [PMID 17515907]
   part of: epidermal growth factor receptor signaling pathway [PMID 8663461]
   indirectly positively regulates (+) step 6 (MAPK3 MAP kinase activity) [PMID 1371879]

6. MAP kinase activity, enabled by MAPK3 [PMID 8388392]
   occurs in: cytoplasm [PMID 37208329]
   part of: epidermal growth factor receptor signaling pathway [PMID 24854121]

Gene products: ANTXR1, EGFR, GRB2, MAPK3, PLAU, SOS1

Model: ANTXR1/PLAU interaction leading to activation of the EGF signaling pathway (Human)